Signalling family: Signaling by Colony-Stimulating factor
Organism: Homo sapiens
Source: CellPhoneDB v5

Ligand -> receptor pairs (+ joins subunits):
- CSF2 -> CSF2RB+CSF2RA (ligand-receptor)
- CSF1 -> CSF1R (ligand-receptor)
- CSF3 -> CSF3R (ligand-receptor)

Ligand-side genes: CSF1 (Macrophage colony-stimulating factor 1); CSF2 (Granulocyte-macrophage colony-stimulating factor); CSF3 (Granulocyte colony-stimulating factor)
Receptor genes: CSF1R (Macrophage colony-stimulating factor 1 receptor); CSF2RA (Granulocyte-macrophage colony-stimulating factor receptor subunit alpha); CSF2RB (Cytokine receptor common subunit beta); CSF3R (Granulocyte colony-stimulating factor receptor)